Category: Cerebral Vasospasm
Organism: Homo sapiens
Source: DisGeNet, disease

Members (5):
- PLAT, S100A1, S100A4, S100A6, S100B